RPA34 (SGD:S000003684)
Organism: Saccharomyces cerevisiae S288C
Type: Gene Ontology causal activity model

Annotated activities:
- RPA34 acts in nucleolar large rRNA transcription by RNA polymerase I [PMID 9121426]
- RPA34 acts in transcription elongation by RNA polymerase I [PMID 18160037]
Other statements:
- RPA34 (contributes to DNA-directed RNA polymerase activity) [PMID 9837969]
- RPA34 (located in nucleolus) [PMID 12206772]
- RPA34 (located in nucleus) [PMID 12206772]
- RPA34 (part of RNA polymerase I complex) [PMID 9121426]